1,4-dihydroxy-2-naphthoate octaprenyltransferase (menA, UniProt P32166)

Organism: Escherichia coli K-12
EC: 2.5.1.74

Reactions catalysed
1,4-dihydroxy-2-naphthoate + Hydrogen Ion + Farnesylfarnesylgeranyl-PP => Carbon dioxide + Pyrophosphate + 2-Demethylmenaquinol 8
Octaprenyl diphosphate + 1,4-dihydroxy-2-naphthoate + Hydrogen Ion => Carbon dioxide + Pyrophosphate + 2-Demethylmenaquinol 8

Function
Involved in transferase activity. Conversion of 1,4-dihydroxy-2-naphthoate (DHNA) to dimethylmenaquinone (DMK). Attaches octaprenylpyrophosphate, a membrane-bound 40-carbon side chain to DHNA. The conversion of DHNA to DMK proceeds in three stages:the removal of the carboxyl group of DHNA as CO(2), the attachment of the isoprenoid side chain, and a quinol-to-quinone oxidation, which is thought to be spontaneous.